# SDX1 (Tocopherol cyclase, chloroplastic, Q94FY8), Zea mays

Lipid metabolism enzyme curated in SwissLipids (SLP:000001492). Curated reactions: 1.

1. gamma-tocopherol <= 2,3-dimethyl-6-phytylbenzene-1,4-diol (RHEA:37985)